Glycan: (Gal)4 (GlcNAc)4 (Neu5Ac)2 (Cer)1
KEGG glycan G03880

[Properties]
  Mass: 2043.9 (Cer)
  Composition: (Gal)4 (GlcNAc)4 (Neu5Ac)2 (Cer)1

[Cross-references]
  CCSD
  GlyTouCan: G65623LC
  JCGGDB: JCGG-STR031304
